CCR4-NOT transcription complex subunit 7/8
KEGG ortholog K12581
Symbol: CNOT7_8, CAF1, POP2

Pathways:
  RNA degradation (map03018)

Functional classification:
  KEGG Orthology (KO) > Brite Hierarchies > Protein families: genetic information processing > Messenger RNA biogenesis
  Messenger RNA biogenesis > Eukaryotic type > mRNA surveillance and transport factors > mRNA cycle factors > P-body specific factors
  Messenger RNA biogenesis > Eukaryotic type > mRNA degradation factors > 3'-5' decay > Ccr4-NOT complex

Genes in model organisms:
  Homo sapiens (human): CNOT7, CNOT8
  Mus musculus (house mouse): Cnot7, Cnot8
  Drosophila melanogaster (fruit fly): Pop2
  Caenorhabditis elegans (nematode): ccf-1
  Saccharomyces cerevisiae (budding yeast): POP2
  Arabidopsis thaliana (thale cress): AT1G06450, AT1G15920, AT1G27820, AT1G27890, AT1G61470, AT1G80780, AT2G32070, AT3G44240, CAF1a, AT5G10960, CAF1b
  Rattus norvegicus (rat): Cnot7, Cnot8
  Danio rerio (zebrafish): cnot8, cnot7
  Schizosaccharomyces pombe (fission yeast): caf1
  Oryza sativa japonica (Japanese rice): 107277796, 112936656, 112936657, 4331006, 4337457, 4345683, 4347066

References:
  Aslam A et al. The Ccr4-NOT deadenylase subunits CNOT7 and CNOT8 have overlapping roles and modulate cell proliferation. Mol Biol Cell 20:3840-50 (2009) doi:10.1091/mbc.E09-02-0146
